Reaction: H2O + Prolyl-p-nitroanilide <-> 4-Nitroaniline + Proline (SABIO-RK)

Aspergillus oryzae: Aminopeptidases (EC 3.4.11).
  - Prolyl-p-nitroanilide + H2O => 4-Nitroaniline + Proline; recombinant; pH 7.5, 21 °C; kcat/Km(Prolyl-p-nitroanilide) 5 M^-1 s^-1, Km(Prolyl-p-nitroanilide) 0.015 M, kcat 0.08333 s^-1
Bacillus subtilis: bacterial leucyl aminopeptidase (EC 3.4.11.10).
  - H2O + Prolyl-p-nitroanilide => 4-Nitroaniline + Proline; recombinant; pH 8, 30 °C; kcat 0.00012 s^-1
Homo sapiens: leukotriene-A4 hydrolase (EC 3.3.2.6), LTA4H (P09960). Source: Leukotriene A4 hydrolase: an anion activated peptidase (PMID 1536866).
  - H2O + Prolyl-p-nitroanilide => Proline + 4-Nitroaniline; tissue leukocyte; rate law Michaelis-Menten; pH 7.6, 22 °C; kcat/Km(Prolyl-p-nitroanilide) 1500 M^-1 s^-1, Km(Prolyl-p-nitroanilide) 0.0001 M, concentration(Prolyl-p-nitroanilide) 0.00012 to 0.004 M, concentration(unknown compound) 0.002 mg/ml, kcat 0.15 s^-1, Vmax 2.167e-06 mol s^-1 g^-1
Lactobacillus delbrueckii subsp. bulgaricus: prolyl aminopeptidase (EC 3.4.11.5), pepIP (P46544). Source: Proline iminopeptidase from Lactobacillus delbrueckii subsp. bulgaricus CNRZ 397: purification and characterization (PMID 8012576).
  - Prolyl-p-nitroanilide + H2O => 4-Nitroaniline + Proline; recombinant; pH 7, 30 °C; concentration(Prolyl-p-nitroanilide) 0.04 M, Km(Prolyl-p-nitroanilide) 0.00093 M, Vmax 12.3 mol s^-1 g^-1
Lactobacillus helveticus: prolyl aminopeptidase (EC 3.4.11.5), pip (P52278). Source: An operon from Lactobacillus helveticus composed of a proline iminopeptidase gene (pepI) and two genes coding for putative members of the ABC transporter family of proteins (PMID 9004508).
  - H2O + Prolyl-p-nitroanilide => 4-Nitroaniline + Proline; rate law Michaelis-Menten; recombinant; pH 7.5, 40 °C; concentration(Prolyl-p-nitroanilide) 0.0002 to 0.002 M, kcat 1.35e+05 s^-1, Km(Prolyl-p-nitroanilide) 0.00084 M, Vmax 5.75 mol s^-1 g^-1